Relations of Homo sapiens DCTN6-DT in Comparative Toxicogenomics Database, through Pathway Commons

DCTN6-DT is affected by Delta(9)-tetrahydrocannabinol [PMID 32103029].